Coenzyme A biosynthesis in Staphylococcus aureus (strain JH1)

Class: Cofactor biosynthesis

Sub-pathway: CoA from (R)-pantothenate
Step 4 of 5: Phosphopantetheine adenylyltransferase, gene coaD (SaurJH1_1206), UniProt A6U0U2, EC 2.7.7.3
  (R)-4'-phosphopantetheine + ATP + H(+) = 3'-dephospho-CoA + diphosphate [RHEA:19801]
  Cofactors: Mg(2+)
  Location: Cytoplasm
  Evidence for the pathway: by sequence model
